Cofactor and Prosthetic Group Biosynthesis in Shigella sonnei Ss046 (part 2 of 2)
Subsystem of iSSON_1240, a genome-scale metabolic model of Shigella sonnei Ss046. It holds 223 reactions and 177 genes.

reaction | equation | compartment | EC | gene rule | PMID
SHCHD2: Sirohydrochlorin dehydrogenase (NAD) | Dihydrosirohydrochlorin + NAD+ → H+ + NADH + Sirohydrochlorin | cytosol | 1.3.1.76 | cysG [SSON_3499] | -
DSCLCOCH: Sirohydrochlorin cobaltochelatase | Co2+ + Dihydrosirohydrochlorin → Cobalt-precorrin-2 + 2 H+ | cytosol | 4.99.1.3 | cysG [SSON_3499] | -
UPPDC1: Uroporphyrinogen decarboxylase (uroporphyrinogen III) | 4 H+ + Uroporphyrinogen III → 4 CO2 + Coproporphyrinogen III | cytosol | 4.1.1.37 | hemE [SSON_4170] | -
CPPPGO: Coproporphyrinogen oxidase (O2 required) | Coproporphyrinogen III + 2 H+ + O2 → 2 CO2 + 2 H2O + Protoporphyrinogen IX | cytosol | 1.3.3.3 | hemF [SSON_2525] | -
PPPGO: Protoporphyrinogen oxidase (aerobic) | 1.5 O2 + Protoporphyrinogen IX → 3 H2O + Protoporphyrin | cytosol | 1.3.3.4 | hemG [SSON_4023] | -
PPPGO3: Protoporphyrinogen oxidase (anaerobic) | 3 Fumarate + Protoporphyrinogen IX → Protoporphyrin + 3 Succinate | cytosol | 1.3.3.4 | hemG [SSON_4023] | -
CPPPGO2: Oxygen Independent coproporphyrinogen-III oxidase | 2 S-Adenosyl-L-methionine + Coproporphyrinogen III → 2 CO2 + 2 5'-Deoxyadenosine + 2 L-Methionine + Protoporphyrinogen IX | cytosol | 1.3.98.3, 1.3.99.22 | hemN [SSON_4039] | -
OHPBAT: O-Phospho-4-hydroxy-L-threonine:2-oxoglutarate aminotransferase | L-Glutamate + 2-Oxo-3-hydroxy-4-phosphobutanoate ⇌ 2-Oxoglutarate + O-Phospho-4-hydroxy-L-threonine | cytosol | 2.6.1.52 | serC [SSON_0908] | -
SEPHCHCS: 2-succinyl-5-enolpyruvyl-6-hydroxy-3-cyclohexene-1-carboxylate synthase | 2-Oxoglutarate + H+ + Isochorismate → 2-succinyl-5-enolpyruvyl-6-hydroxy-3-cyclohexene-1-carboxylate + CO2 | cytosol | 2.2.1.9 | menD [SSON_2325] | -
SHCHCS3: 2-succinyl-6-hydroxy-2,4-cyclohexadiene 1-carboxylate synthase | 2-succinyl-5-enolpyruvyl-6-hydroxy-3-cyclohexene-1-carboxylate → 2-Succinyl-6-hydroxy-2,4-cyclohexadiene-1-carboxylate + Pyruvate | cytosol | 4.2.99.20 | yfbB [SSON_2324] | -
SUCBZS: O-succinylbenzoate-CoA synthase | 2-Succinyl-6-hydroxy-2,4-cyclohexadiene-1-carboxylate → H2O + O-Succinylbenzoate | cytosol | 4.2.1.113 | menC [SSON_2322] | -
SUCBZL: O-succinylbenzoate-CoA ligase | ATP + CoA + O-Succinylbenzoate → AMP + Diphosphate + O-Succinylbenzoyl-CoA | cytosol | 6.2.1.26 | menE [SSON_2321] | -
DHNCOAS: 1,4-dihydroxy-2-napthoyl-CoA synthase | H+ + O-Succinylbenzoyl-CoA → 1,4-dihydroxy-2-napthoyl-CoA + H2O | cytosol | - | menB [SSON_2323] | -
DHNCOAT: 1,4-dihydroxy-2-napthoyl-CoA thioesterase | 1,4-dihydroxy-2-napthoyl-CoA + H2O → CoA + 1,4-Dihydroxy-2-naphthoate + H+ | cytosol | - | ybgC [SSON_0688] | -
NPHS: Naphthoate synthase | O-Succinylbenzoyl-CoA → CoA + 1,4-Dihydroxy-2-naphthoate | cytosol | 4.1.3.36 | menB [SSON_2323] | -
4HTHRS: 4-Hydroxy-L-threonine synthase | H2O + O-Phospho-4-hydroxy-L-threonine → 4-Hydroxy-L-threonine + Phosphate | cytosol | 4.2.3.1 | thrC [SSON_0004] | -
4HTHRK: 4-Hydroxy-L-threonine kinase | 4-Hydroxy-L-threonine + ATP → ADP + H+ + O-Phospho-4-hydroxy-L-threonine | cytosol | 2.7.1 | thrB [SSON_0003] | -
AMPMS2: 4-amino-2-methyl-5-phosphomethylpyrimidine synthetase | 5-amino-1-(5-phospho-D-ribosyl)imidazole + H2O + NAD+ → 4-Amino-2-methyl-5-phosphomethylpyrimidine + 2 Formate + 3 H+ + NADH | cytosol | - | thiC [SSON_4167] | -
PMPK: Phosphomethylpyrimidine kinase | 4-Amino-2-methyl-5-phosphomethylpyrimidine + ATP → 2-Methyl-4-amino-5-hydroxymethylpyrimidine diphosphate + ADP | cytosol | 2.7.4.7 | thiD [SSON_2151] | -
2MAHMP: 2-Methyl-4-amino-5-hydroxymethylpyrimidine diphosphatase | 2-Methyl-4-amino-5-hydroxymethylpyrimidine diphosphate + H2O → 4-Amino-2-methyl-5-phosphomethylpyrimidine + H+ + Phosphate | cytosol | - | cof [SSON_0434] or SSON_1152 | -
ASP1DC: Aspartate 1-decarboxylase | L-Aspartate + H+ → Beta-Alanine + CO2 | cytosol | 4.1.1.15, 4.1.1.11 | panD [SSON_0139] | -
PANTS: Pantothenate synthase | Beta-Alanine + ATP + (R)-Pantoate → AMP + H+ + (R)-Pantothenate + Diphosphate | cytosol | 6.3.2.1 | panC [SSON_0141] | -
PNTK: Pantothenate kinase | ATP + (R)-Pantothenate → D-4'-Phosphopantothenate + ADP + H+ | cytosol | 2.7.1.33 | coaA [SSON_4147] | -
PPNCL2: Phosphopantothenate-cysteine ligase | D-4'-Phosphopantothenate + CTP + L-Cysteine → N-((R)-4-Phosphopantothenoyl)-L-cysteine + CMP + H+ + Diphosphate | cytosol | 6.3.2.5 | dfp [SSON_3767] | -
PPCDC: Phosphopantothenoylcysteine decarboxylase | N-((R)-4-Phosphopantothenoyl)-L-cysteine + H+ → CO2 + Pantetheine 4'-phosphate | cytosol | 4.1.1.36 | dfp [SSON_3767] | -
PTPATi: Pantetheine-phosphate adenylyltransferase | ATP + H+ + Pantetheine 4'-phosphate → Dephospho-CoA + Diphosphate | cytosol | 2.7.7.3 | kdtB [SSON_3773] | -
DPCOAK: Dephospho-CoA kinase | ATP + Dephospho-CoA → ADP + CoA + H+ | cytosol | 2.7.1.24 | yacE [SSON_0111] | -
TPRDCOAS: Triphosphoribosyl-dephospho-CoA synthase | ATP + Dephospho-CoA → 2'-(5''-triphosphoribosyl)-3'-dephospho-CoA + Adenine | cytosol | 2.4.2.52 | citG [SSON_0565] | -
CHRPL: Chorismate pyruvate lyase | Chorismate → 4-Hydroxybenzoate + Pyruvate | cytosol | 4.1.3.40 | ubiC [SSON_4219] | -
CBIAT: Cobinamide adenyltransferase | ATP + Cobinamide + H+ ⇌ Adenosyl cobinamide + Inorganic triphosphate | cytosol | 2.5.1.17 | btuR [SSON_1873] | -
ADOCBIK: Adenosyl cobinamide kinase | Adenosyl cobinamide + ATP → Adenosyl cobinamide phosphate + ADP + H+ | cytosol | 2.7.1.156 | cobU [SSON_2054] | -
ACBIPGT: Adenosyl cobinamide phosphate guanyltransferase | Adenosyl cobinamide phosphate + GTP + H+ → Adenosine-GDP-cobinamide + Diphosphate | cytosol | 2.7.7.62 | cobU [SSON_2054] | -
ADOCBLS: Adenosylcobalamin 5'-phosphate synthase | Adenosine-GDP-cobinamide + N1-(alpha-D-ribosyl)-5,6-dimethylbenzimidazole → Adenosylcobalamin + GMP + H+ | cytosol | 2.7.8.26 | cobS [SSON_2053] | -
CBLAT: Cob(I)alamin adenosyltransferase | ATP + Cob(I)alamin + H+ ⇌ Adenosylcobalamin + Inorganic triphosphate | cytosol | 2.5.1.17 | btuR [SSON_1873] | -
ADOCBLPS: Adenosylcobalamin phosphate synthase | N1-(5-Phospho-alpha-D-ribosyl)-5,6-dimethylbenzimidazole + Adenosine-GDP-cobinamide → Adenosylcobalamin-phosphate + GMP + H+ | cytosol | - | cobS [SSON_2053] | -
ADOCBLPP: Adenosylcobalamin phosphate phosphatase | Adenosylcobalamin-phosphate [cytosol] + H2O [periplasm] → Adenosylcobalamin [cytosol] + Phosphate [periplasm] | several | - | phpB [SSON_0592] | -
CPMPS: Cyclic pyranopterin monophosphate synthase | GTP + H2O → Cyclic pyranopterin monophosphate + Diphosphate | cytosol | 4.1.99.18 | moaA [SSON_0760] and moaC [SSON_0762] | -
DB4PS: 3,4-Dihydroxy-2-butanone-4-phosphate synthase | D-Ribulose 5-phosphate → 3,4-dihydroxy-2-butanone 4-phosphate + Formate + H+ | cytosol | 4.1.99.12 | ribB [SSON_3178] | -
RBFSa: Riboflavin synthase | 4-(1-D-Ribitylamino)-5-aminouracil + 3,4-dihydroxy-2-butanone 4-phosphate → 6,7-Dimethyl-8-(1-D-ribityl)lumazine + 2 H2O + Phosphate | cytosol | 2.5.1.9, 2.5.1.78 | ribE [SSON_1494] | -
RBFSb: Riboflavin synthase | 2 6,7-Dimethyl-8-(1-D-ribityl)lumazine → 4-(1-D-Ribitylamino)-5-aminouracil + Riboflavin | cytosol | 2.5.1.9 | ribH [SSON_0392] | -
FLVR: Flavin reductase | H+ + NADPH + Riboflavin → NADP+ + Reduced riboflavin | cytosol | 1.5.1.41, 1.5.1.30 | ubiB [SSON_4017] or (cysI [SSON_2916] and cysJ [SSON_2917]) | -
FLVRx: Flavin reductase (NAD) | H+ + NADH + Riboflavin → NAD+ + Reduced riboflavin | cytosol | 1.5.1.41, 1.5.1.36 | ubiB [SSON_4017] | -
RBFK: Riboflavin kinase | ATP + Riboflavin → ADP + FMN + H+ | cytosol | 2.7.1.26 | ribF [SSON_0030] | -
FMNAT: FMN adenylyltransferase | ATP + FMN + H+ → FAD + Diphosphate | cytosol | 2.7.7.2 | ribF [SSON_0030] | -
FMNRx: FMN reductase | FMN + H+ + NADH → Reduced FMN + NAD+ | cytosol | 1.5.1.41, 1.5.1.42, 1.5.1.36, 1.5.1.39, 1.5.1.- | ycbP [SSON_0940] or ubiB [SSON_4017] | -
FMNRx2: FMN reductase | FMN + H+ + NADPH → Reduced FMN + NADP+ | cytosol | 1.5.1.38, 1.5.1.39, 1.5.1.- | ubiB [SSON_4017] or ycbP [SSON_0940] or (cysI [SSON_2916] and cysJ [SSON_2917]) | -
DHBSH: 2,3-dihydroxybenzoylserine hydrolase | 2,3-dihydroxybenzoylserine + H2O → 2,3-Dihydroxybenzoate + L-Serine | cytosol | - | - | -
DHBD: 2,3-dihydro-2,3-dihydroxybenzoate dehydrogenase | 2,3-Dihydro-2,3-dihydroxybenzoate + NAD+ ⇌ 2,3-Dihydroxybenzoate + H+ + NADH | cytosol | 1.3.1.28 | entA [SSON_0547] | -
DHBS: 2,3-dihydroxybenzoate adenylate synthase | 2,3-Dihydroxybenzoate + ATP + H+ → (2,3-Dihydroxybenzoyl)adenylate + Diphosphate | cytosol | 2.7.7.58 | entE [SSON_0545] | -
ENTCS: Enterochelin synthase | 3 (2,3-Dihydroxybenzoyl)adenylate + 3 L-seryl-AMP → 6 AMP + Enterochelin + 9 H+ | cytosol | - | entD [SSON_0533] | -
SERASr: (L-seryl)adenylate synthase | ATP + H+ + L-Serine ⇌ Diphosphate + L-seryl-AMP | cytosol | - | entF [SSON_0537] | -
DXYLK: 1-Deoxy-D-xylulose kinase | ATP + 1-deoxy-D-xylulose → ADP + 1-deoxy-D-xylulose 5-phosphate + H+ | cytosol | 2.7.1 | xylB [SSON_3821] | -
E4PD: Erythrose 4-phosphate dehydrogenase | D-Erythrose 4-phosphate + H2O + NAD+ ⇌ 4-Phospho-D-erythronate + 2 H+ + NADH | cytosol | 1.2.1.72 | epd [SSON_3079] or gapA [SSON_1384] | -
PERD: Erythronate 4-phosphate (4per) dehydrogenase | 4-Phospho-D-erythronate + NAD+ ⇌ H+ + NADH + 2-Oxo-3-hydroxy-4-phosphobutanoate | cytosol | 1.1.1.290 | pdxB [SSON_2378] | -
FADRx_copy1: FAD reductase | FAD + H+ + NADH → FADH2 + NAD+ | cytosol | 1.5.1.37, 1.5.1.36, 1.5.1.45 | ubiB [SSON_4017] | -
FADRx2: FAD reductase | FAD + H+ + NADPH → FADH2 + NADP+ | cytosol | 1.5.1.45, 1.5.1.30 | cysI [SSON_2916] and cysJ [SSON_2917] | -
GTHRDHpp: Glutathione hydralase (periplasmic) | Reduced glutathione + H2O → Cys Gly + L-Glutamate | periplasm | 3.4.19.13 | ggt [SSON_3685] | -
GTPCI: GTP cyclohydrolase I | GTP + H2O → 2-Amino-4-hydroxy-6-(erythro-1,2,3-trihydroxypropyl)dihydropteridine triphosphate + Formate + H+ | cytosol | 3.5.4.16 | folE [SSON_2209] | -
CPH4S: 6-carboxy-5,6,7,8-tetrahydropterin synthase | 2-Amino-4-hydroxy-6-(erythro-1,2,3-trihydroxypropyl)dihydropteridine triphosphate + H2O → Acetaldehyde + 6-carboxy-5,6,7,8-tetrahydropterin + H+ + Inorganic triphosphate | cytosol | 4.1.2.50 | ygcM [SSON_2918] | -
CDGS: 7-deaza-7-carboxyguanine synthase | 6-carboxy-5,6,7,8-tetrahydropterin + H+ → 7-deaza-7-carboxyguanine + Ammonium | cytosol | 4.3.99.3 | - | -
CCGS: 7-cyano-7-carbaguanine synthase | ATP + 7-deaza-7-carboxyguanine + Ammonium → ADP + H2O + H+ + Phosphate + 7-cyano-7-carbaguanine | cytosol | 6.3.4.20 | ybaX [SSON_0432] | -
CDGR: 7-cyano-7-deazaguanine reductase | 3 H+ + 2 NADPH + 7-cyano-7-carbaguanine → 2 NADP+ + 7-aminomethyl-7-deazaguanine | cytosol | 1.7.1.13 | yqcD [SSON_2951] | -
DHPTPE: Dihydroneopterin triphosphate 2'-epimerase | 2-Amino-4-hydroxy-6-(erythro-1,2,3-trihydroxypropyl)dihydropteridine triphosphate ⇌ Dihydromonapterin-triphosphate | cytosol | 5.1.99. | folX [SSON_2360] | -
DNTPPA: Dihydroneopterin triphosphate pyrophosphatase | 2-Amino-4-hydroxy-6-(erythro-1,2,3-trihydroxypropyl)dihydropteridine triphosphate + H2O → Dihydroneopterin monophosphate + H+ + Diphosphate | cytosol | 3.6.1.67 | mutT [SSON_0107] or ntpA [SSON_1276] | -
DNMPPA: Dihydroneopterin monophosphate dephosphorylase | Dihydroneopterin monophosphate + H2O → Dihydroneopterin + Phosphate | cytosol | 3.6.1.- | - | -
DHNPA2r: Dihydroneopterin aldolase reversible | Dihydroneopterin ⇌ 6-hydroxymethyl dihydropterin + Glycolaldehyde | cytosol | 4.1.2.25 | ygiG [SSON_3195] | -
HPPK2: 6-hydroxymethyl-dihydropterin pyrophosphokinase | 6-hydroxymethyl dihydropterin + ATP → 6-hydroxymethyl-dihydropterin pyrophosphate + AMP + H+ | cytosol | 2.7.6.3 | folK [SSON_0154] | -
DHNPTE: Dihydroneopterin epimerase | Dihydroneopterin ⇌ Dihydromonapterin | cytosol | - | ygiG [SSON_3195] | -
DHMPTR: Dihydromonapterin reductase | Dihydromonapterin + H+ + NADPH → NADP+ + Tetrahydromonapterin | cytosol | - | ydgB [SSON_1554] | -
GTPCII2: GTP cyclohydrolase II (25drapp) | GTP + 3 H2O → 2,5-Diamino-6-(ribosylamino)-4-(3H)-pyrimidinone 5'-phosphate + Formate + 2 H+ + Diphosphate | cytosol | 3.5.4.25 | ribA [SSON_1863] | -
DHPPDA2: Diaminohydroxyphosphoribosylaminopryrimidine deaminase (25drapp) | 2,5-Diamino-6-(ribosylamino)-4-(3H)-pyrimidinone 5'-phosphate + H2O + H+ → 5-Amino-6-(5'-phosphoribosylamino)uracil + Ammonium | cytosol | 3.5.4.26 | ribD [SSON_0391] | -
APRAUR: 5-amino-6-(5-phosphoribosylamino)uracil reductase | 5-Amino-6-(5'-phosphoribosylamino)uracil + H+ + NADPH → 5-Amino-6-(5'-phosphoribitylamino)uracil + NADP+ | cytosol | 1.1.1.193 | ribD [SSON_0391] | -
PMDPHT: Pyrimidine phosphatase | 5-Amino-6-(5'-phosphoribitylamino)uracil + H2O → 4-(1-D-Ribitylamino)-5-aminouracil + Phosphate | cytosol | 3.1.3.104, 3.1.3.- | - | -
GTPDPK: GTP diphosphokinase | ATP + GTP → AMP + Guanosine 3'-diphosphate 5'-triphosphate + H+ | cytosol | 2.7.6.5 | relA [SSON_2941] | -
GTPDPDP: Guanosine-5'-triphosphate,3'-diphosphate diphosphatase | Guanosine 3'-diphosphate 5'-triphosphate + H2O → H+ + Phosphate + Guanosine 3',5'-bis(diphosphate) | cytosol | 3.6.1.40, 3.6.1.11 | gppA [SSON_3950] | -
PPGPPDP: Guanosine-3',5'-bis(diphosphate) 3'-diphosphatase | H2O + Guanosine 3',5'-bis(diphosphate) → GDP + Diphosphate | cytosol | 3.1.7.2 | spoT [SSON_3755] | -
GDPTPDP: Guanosine 3'-diphosphate 5'-triphosphate 3'-diphosphatase | Guanosine 3'-diphosphate 5'-triphosphate + H2O → GTP + Diphosphate | cytosol | 3.1.7.2 | spoT [SSON_3755] | -
HETZK: Hydroxyethylthiazole kinase | 4-Methyl-5-(2-hydroxyethyl)-thiazole + ATP → 4-Methyl-5-(2-phosphoethyl)-thiazole + ADP + H+ | cytosol | 2.7.1.50 | thiM [SSON_2152] | -
ICHORS_copy1: Isochorismate synthase | Chorismate ⇌ Isochorismate | cytosol | 5.4.4.2 | menF [SSON_2326] | -
ICHORT: Isochorismatase | H2O + Isochorismate → 2,3-Dihydro-2,3-dihydroxybenzoate + Pyruvate | cytosol | 3.3.2.1 | entB [SSON_0546] | -
ICHORS_copy2: Isochorismate synthase | Chorismate → Isochorismate | cytosol | 5.4.4.2 | entC [SSON_0544] | -
HMPK1: Hydroxymethylpyrimidine kinase (ATP) | 4-Amino-5-hydroxymethyl-2-methylpyrimidine + ATP → 4-Amino-2-methyl-5-phosphomethylpyrimidine + ADP + H+ | cytosol | 2.7.1.49 | thiD [SSON_2151] or pdxK [SSON_2508] | -
GDPDPK: GDP diphosphokinase | ATP + GDP → AMP + H+ + Guanosine 3',5'-bis(diphosphate) | cytosol | 2.7.6.5 | relA [SSON_2941] or spoT [SSON_3755] | -
LIPATPT: Lipoate-ATP adenylate transferase | ATP + Lipoate → Lipoyl-AMP + Diphosphate | cytosol | 6.3.1.20, 2.7.7.63 | lplA [SSON_4536] | -
LIPAMPL: Lipoyl-adenylate protein ligase | Lipoyl-AMP → AMP + Lipoate (protein bound) | cytosol | - | lplA [SSON_4536] | -
LIPOCT: Lipoyl(octanoyl) transferase | H+ + Octanoyl-ACP (n-C8:0ACP) → Acyl carrier protein + Octanoate (protein bound) | cytosol | - | lipB [SSON_0584] | -
MALCOAMT: Malonyl-CoA methyltransferase | S-Adenosyl-L-methionine + Malonyl CoA → S-Adenosyl-L-homocysteine + Malonyl-CoA methyl ester | cytosol | - | bioC [SSON_0756] | -
OGMEACPS: 3-Oxo-glutaryl-[ACP] methyl ester synthase | H+ + Malonyl-[acyl-carrier protein] + Malonyl-CoA methyl ester → CO2 + CoA + 3-Oxo-glutaryl-[acyl-carrier protein] methyl ester | cytosol | - | fabH [SSON_1111] | -
OGMEACPR: 3-Oxo-glutaryl-[ACP] methyl ester reductase | H+ + NADPH + 3-Oxo-glutaryl-[acyl-carrier protein] methyl ester → 3-Hydroxyglutaryl-[acyl-carrier protein] methyl ester + NADP+ | cytosol | - | fabG [SSON_1113] | -
OGMEACPD: 3-Oxo-glutaryl-[ACP] methyl ester dehydratase | 3-Hydroxyglutaryl-[acyl-carrier protein] methyl ester → Enoylglutaryl-[acyl-carrier protein] methyl ester + H2O | cytosol | 4.2.1.59 | fabZ [SSON_0192] | -
EGMEACPR: Enoylglutaryl-[ACP] methyl ester reductase | Enoylglutaryl-[acyl-carrier protein] methyl ester + H+ + NADPH → Glutaryl-[acyl-carrier protein] methyl ester + NADP+ | cytosol | 1.3.1.10 | fabI [SSON_1852] | -
OPMEACPS: 3-Oxo-pimeloyl-[ACP] methyl ester synthase | Glutaryl-[acyl-carrier protein] methyl ester + H+ + Malonyl-[acyl-carrier protein] → Acyl carrier protein + CO2 + 3-Oxo-pimeloyl-[acyl-carrier protein] methyl ester | cytosol | - | fabB [SSON_2381] | -
OPMEACPR: 3-Oxo-pimeloyl-[ACP] methyl ester reductase | H+ + NADPH + 3-Oxo-pimeloyl-[acyl-carrier protein] methyl ester → 3-Hydroxypimeloyl-[acyl-carrier protein] methyl ester + NADP+ | cytosol | - | fabG [SSON_1113] | -
OPMEACPD: 3-Oxo-pimeloyl-[ACP] methyl ester dehydratase | 3-Hydroxypimeloyl-[acyl-carrier protein] methyl ester → Enoylpimeloyl-[acyl-carrier protein] methyl ester + H2O | cytosol | 4.2.1.59 | fabZ [SSON_0192] | -
EPMEACPR: Enoylpimeloyl-[ACP] methyl ester reductase | Enoylpimeloyl-[acyl-carrier protein] methyl ester + H+ + NADPH → NADP+ + Pimeloyl-[acyl-carrier protein] methyl ester | cytosol | 1.3.1.10 | fabI [SSON_1852] | -
PMEACPE: Pimeloyl-[ACP] methyl ester esterase | H2O + Pimeloyl-[acyl-carrier protein] methyl ester → Methanol + Pimeloyl-[acyl-carrier protein] | cytosol | 3.1.1.85 | bioH [SSON_3545] | -
NADS1: NAD synthase (nh3) | ATP + Deamino-NAD+ + Ammonium → AMP + H+ + NAD+ + Diphosphate | cytosol | 6.3.5.1, 6.3.1.5 | nadE [SSON_1418] | -
MOHMT: 3-methyl-2-oxobutanoate hydroxymethyltransferase | 3-Methyl-2-oxobutanoate + H2O + 5,10-Methylenetetrahydrofolate → 2-Dehydropantoate + 5,6,7,8-Tetrahydrofolate | cytosol | 2.1.2.11 | panB [SSON_0142] | -
DPR: 2-dehydropantoate 2-reductase | 2-Dehydropantoate + H+ + NADPH → NADP+ + (R)-Pantoate | cytosol | 1.1.1.169 | apbA [SSON_0402] or ilvC [SSON_3945] | -
NADDP: NAD diphosphatase | H2O + NAD+ → AMP + 2 H+ + NMN | cytosol | 3.6.1.22, 3.6.1.9 | yjaD [SSON_4169] or lig [SSON_2500] | -
NMNAT: Nicotinamide-nucleotide adenylyltransferase | ATP + H+ + NMN → NAD+ + Diphosphate | cytosol | 2.7.7.18, 2.7.7.1 | nadR [SSON_4540] or ybeN [SSON_0593] | -
NMNDA: Nicotinamide-nucleotide amidase | H2O + NMN → Ammonium + Nicotinate D-ribonucleotide | cytosol | 3.5.1.42 | - | -
NNDMBRT: Nicotinate-nucleotide dimethylbenzimidazole phosphoribosyltransferase | 5,6-Dimethylbenzimidazole + Nicotinate D-ribonucleotide → N1-(5-Phospho-alpha-D-ribosyl)-5,6-dimethylbenzimidazole + H+ + Nicotinate | cytosol | 2.4.2.21 | cobT [SSON_2052] | -
RZ5PP: Alpha-ribazole 5-phosphate phosphatase | N1-(5-Phospho-alpha-D-ribosyl)-5,6-dimethylbenzimidazole + H2O → Phosphate + N1-(alpha-D-ribosyl)-5,6-dimethylbenzimidazole | cytosol | 3.1.3.73 | phpB [SSON_0592] | -
NAMNPP: Nicotinic acid mononucleotide pyrophosphorylase | ATP + H2O + Nicotinate + 5-Phospho-alpha-D-ribose 1-diphosphate → ADP + Nicotinate D-ribonucleotide + Phosphate + Diphosphate | cytosol | 6.3.4.21 | pncB [SSON_0934] | -
NMNN: NMN nucleosidase | H2O + NMN → H+ + Nicotinamide + Alpha-D-Ribose 5-phosphate | cytosol | 3.2.2.14 | - | -
NNAM: Nicotinamidase | H2O + Nicotinamide → Nicotinate + Ammonium | cytosol | 3.5.1.19 | ydjB [SSON_1387] | -
NADK: NAD kinase | ATP + NAD+ → ADP + H+ + NADP+ | cytosol | 2.7.1.23 | yfjB [SSON_2771] | -
NADN: NAD nucleosidase | H2O + NAD+ → ADPribose + H+ + Nicotinamide | cytosol | 3.5.1.-, 3.2.2.5, 3.2.2.6 | - | -
NADPPPS: NADP phosphatase | H2O + NADP+ → NAD+ + Phosphate | cytosol | 3.1.3.2, 3.1.3.-, 3.1.3.1 | - | -
OCTNLL: Octanoate non-lipoylated apo domain ligase | ATP + H+ + Octanoate (n-C8:0) → AMP + Octanoate (protein bound) + Diphosphate | cytosol | - | lplA [SSON_4536] | -
NNDPR: Nicotinate-nucleotide diphosphorylase (carboxylating) | 2 H+ + 5-Phospho-alpha-D-ribose 1-diphosphate + Quinolinate → CO2 + Nicotinate D-ribonucleotide + Diphosphate | cytosol | 2.4.2.19 | nadC [SSON_0117] | -
TMK: Thiamine kinase | ATP + Thiamin → ADP + H+ + Thiamin monophosphate | cytosol | 2.7.1.89 | ycfN [SSON_1126] | -
TYRL: Tyrosine lyase | S-Adenosyl-L-methionine + NADPH + L-Tyrosine → P-Cresol + 5'-Deoxyadenosine + Dehydroglycine + H+ + L-Methionine + NADP+ | cytosol | 4.1.99.19 | thiG [SSON_4163] | -
RNMK: Ribosylnicotinamide kinase | ATP + N Ribosylnicotinamide → ADP + H+ + NMN | cytosol | 2.7.1.22 | nadR [SSON_4540] | -
BSORy: Biotin sulfoxide reductase | D-biotin d-sulfoxide + H+ + NADPH → Biotin + H2O + NADP+ | cytosol | 1.-.-.- | bisC [SSON_3839] | -
BSORx: Biotin sulfoxide reductase | D-biotin d-sulfoxide + H+ + NADH → Biotin + H2O + NAD+ | cytosol | - | bisC [SSON_3839] | -
NMNR: Nmn hydrolysis | H2O + NMN → Phosphate + N Ribosylnicotinamide | extracellular space | 3.1.3.5, 3.1.3.- | ygcM [SSON_2918] | -